Reactions and enzymes of one metabolic pathway
- acetyl-CoA C-acyltransferase (EC 2.3.1.16) [Homo sapiens HADHB, SCP2, ACAA1, ACAA2; Mus musculus Hadhb, Scp2, Acaa1a, Acaa1b, Acaa2; Saccharomyces cerevisiae S288C POT1; Escherichia coli K-12 fadA, fadI; Arabidopsis thaliana KAT1, PED1, KAT5; Bacillus subtilis subsp. subtilis str. 168 fadA]; 3-oxoadipyl-CoA thiolase (EC 2.3.1.174) [Escherichia coli K-12 paaJ]: succinyl-CoA + acetyl-CoA = CoA + 3-oxoadipyl-CoA
   note: natural substrates
   ids: KEGG R00829; MetaCyc RXN-3641; SABIO-RK 1170; BRENDA BR48623
- succinate-CoA ligase (ADP-forming) (EC 6.2.1.5) [Homo sapiens SUCLG1, SUCLA2; Mus musculus Suclg1, Sucla2; Saccharomyces cerevisiae S288C LSC1, LSC2; Escherichia coli K-12 sucC, sucD; Arabidopsis thaliana At5g08300, At5g23250, At2g20420; Bacillus subtilis subsp. subtilis str. 168 sucC, sucD]: ATP + adipate + CoA = ADP + phosphate + adipyl-CoA
   note: natural substrates
   ids: MetaCyc RXN-22974; BRENDA BS387955
- enoyl-CoA hydratase (EC 4.2.1.17) [Homo sapiens HADHA, ECHS1, EHHADH; Mus musculus Hadha, Echs1, Ehhadh; Escherichia coli K-12 fadB, fadJ, paaF; Arabidopsis thaliana AIM1, ECHIA, At4g16800, MFP2; Bacillus subtilis subsp. subtilis str. 168 fadB]: 5-Carboxy-2-pentenoyl-CoA + H2O <=> (3S)-3-Hydroxyadipyl-CoA
   note: natural substrates
   ids: KEGG R06942; MetaCyc RXN-2425; BRENDA BS417838
- medium-chain acyl-CoA dehydrogenase (EC 1.3.8.7) [Homo sapiens ACAD9, ACADL, ACADM; Mus musculus Acad9, Acadl, Acadm; Escherichia coli K-12 fadE]: adipoyl-CoA + oxidized electron-transfer flavoprotein + H+ = (2E)-5-carboxy-2-pentenoyl-CoA + reduced electron-transfer flavoprotein
   note: This is a generic reaction that describes the enzymes that catalyse the first step in fatty acids β-oxidation. The enzyme catalyses the oxidation of saturated acyl-CoA thioesters to give a trans 2,3-unsaturated product by removal of the two pro-R-hydrogen atoms.  Several types of such enzymes have been classified based on their preference for the substrate's length. They include |FRAME: EC-1.3.8.1|, |FRAME: EC-1.3.8.7|, |FRAME: EC-1.3.8.8|, and |FRAME: EC-1.3.8.9|.; natural substrates, generic, protein
   ids: MetaCyc RXN-22997
- 3-hydroxybutyryl-CoA dehydrogenase (EC 1.1.1.157) [Bacillus subtilis subsp. subtilis str. 168 mmgB]; 3-hydroxyacyl-CoA dehydrogenase (EC 1.1.1.35) [Homo sapiens EHHADH, HSD17B10, HADH; Mus musculus Ehhadh, Hsd17b10, Hadh; Escherichia coli K-12 fadB, fadJ; Arabidopsis thaliana AIM1, MFP2; Bacillus subtilis subsp. subtilis str. 168 fadN]: (3S)-3-hydroxyadipyl-CoA + NAD+ = 3-oxoadipyl-CoA + NADH + H+
   note: natural substrates
   ids: KEGG R06941; MetaCyc RXN0-2044; BRENDA BS417822
Gene names in square brackets are Swiss-Prot proteins with that EC number.

Pathway: adipate degradation (MetaCyc pathway; reactions matched in BKMS-react)